Blnk (MGI:MGI:96878)
Organism: Mus musculus
Type: Gene Ontology causal activity model

Annotated activities:
- Blnk has protein binding; input Cmtm3; occurs in B cell [physical interaction: PMID 15196959]
- Blnk has protein binding; input Irf8 [physical interaction: PMID 25331958]
Other statements:
- Blnk (located in cytoplasm) [direct assay: PMID 15196959]